Benzfetamine
KEGG drug group DG01755

[Class]
- Gastrointestinal agent
- DG01705  Anoretic
- DG01704  Phenethylamine anorexic

[Members]
- D07514  Benzfetamine (INN)
- D07515  Benzfetamine hydrochloride  <US>
